Sco-GEM: Cofactor and Prosthetic Group Metabolism
Organism: Streptomyces coelicolor A3(2)
1 reaction and 7 genes.
The model file names no subsystems; reactions are grouped by the subsystem or pathway that their identifiers have in BiGG, VMH, KEGG or MetaCyc, so a group may be only a fragment of its pathway.

reaction | equation | compartment | EC | gene rule | PMID
hydrogen peroxide reductase (thioredoxin) | Hydrogen peroxide + Reduced thioredoxin -> 2 H2O + Oxidized thioredoxin | cytoplasm | 1.11.1.15, 1.11.1.16 | ((SCO2901 or SC9H11.07) and (SCO0885 or SCO3889 or SCO5419 or SCO5438)) or SCD6.22c | -

Genes: SCO2901, SC9H11.07, SCO0885, SCO3889, SCO5419, SCO5438, SCD6.22c